CD9: innate immunity interactions
Curated in InnateDB. Organism: Homo sapiens.

CD46 interacts with CD9 (physical association). coimmunoprecipitation, macrophage, polymorphonuclear cell, PMID 11858824; affinity chromatography technology, PMID 10741407
CD9 interacts with EGR1 (physical association; CD9 dna). chromatin immunoprecipitation assay, lymphocyte, chronic myeloid leukemia cell line, PMID 20690147
CD9 interacts with IL16 (physical association; IL16 dna). fluorescence microscopy, PMID 16144798; fluorescence-activated cell sorting, mast cell, leukemia cell line, PMID 16144798
Complex of 4 interactors (physical association). anti bait coimmunoprecipitation, monocyte, peripheral blood, PMID 22589543